# PrpR regulon

Organism: Azotobacter vinelandii AvOP
Source: RegPrecise 3
Regulator type: Transcription factor
Regulation mode: repressor
Size: 5 genes in 1 operons
Method: comparative genomics reconstruction; positions are relative to the first gene's start codon

Regulated operons:
- prpR-prpB-prpC-acnD-prpF. Sites: ATTGTCGACAAT at -85 (score 5.8); ATTGTCGACAAT at -12 (score 5.8). Genes: prpR (Avin_23200): Propionate catabolism transcriptional regulator, GntR family; prpB (Avin_23210): Methylisocitrate lyase (EC 4.1.3.30); prpC (Avin_23220): 2-methylcitrate synthase (EC 2.3.3.5); acnD (Avin_23230): Aconitate hydratase, predicted 2-methylcitrate dehydratase FeS dependent (EC 4.2.1.79); prpF (Avin_23250): Aconitase accessory protein PrpF.

Biological process: Methylcitrate utilization
Effector: 2-methylcitrate
Regulator family: GntR/Others
Regulator locus tag: Avin_23200
Regulog: PrpR - Pseudomonadaceae
